AUNIP
Organism: Homo sapiens
Identifier: Q9H7T9
Protein name: Aurora kinase A- and ninein-interacting protein

Regulation collected from pathway and interaction resources:
1. MYC (Myc proto-oncogene protein) activates AUNIP [SPIKE; PMID 17093053]
2. ESR2 (Estrogen receptor beta) regulates transcription of AUNIP [PAZAR; PMID 21235772]

Intercellular roles and location: intracellular